Regulon: H16_B1468 regulon
Organism: Ralstonia eutropha JMP134
Source: RegPrecise 3
Regulator type: Transcription factor
Size: 6 genes in 2 operons
Method: comparative genomics reconstruction; positions are relative to the first gene's start codon
Regulator family: GntR/MocR
Regulator locus tag: Reut_B4094
Regulog: H16_B1468 - Ralstonia

Regulated operons:
Operon fdhA2-fdhD2-moeA3-h16_B1468
  Site: AACTGTGCTCTTGAA-(10)-GTCTGTACGCACCGC at -132 (score 7.8)
  fdhA2 (Reut_B4091): Putative formate dehydrogenase oxidoreductase protein
  fdhD2 (Reut_B4092): formate dehydrogenase family accessory protein FdhD
  moeA3 (Reut_B4093): Molybdopterin biosynthesis protein MoeA
  h16_B1468 (Reut_B4094): Transcriptional regulator, GntR family
Operon cydA-cydB
  Site: AACTGAGCTTGCGCA-(10)-AACTGTACCCCTCCC at -123 (score 6.8)
  cydA (Reut_B4101): Cytochrome bd ubiquinol oxidase, subunit I
  cydB (Reut_B4100): Cytochrome bd ubiquinol oxidase, subunit II
